rifamycin B biosynthesis

Source: MetaCyc pathway diagram

Processes:
1. 3-amino-5-hydroxybenzoate + ATP + polyketide synthase => a 1-(3-amino-5-hydroxyphenyl)ethan-1-one -[PKS-acp] + AMP + diphosphate
   catalysed by: RifA
2. 2 (S)-methylmalonyl-CoA + NADPH + a 1-(3-amino-5-hydroxyphenyl)ethan-1-one -[PKS-acp] + malonyl-CoA + 4 H+ => NADP+ + a 8-(3-amino-5-hydroxyphenyl)-8-hydroxy-3,7-dimethyloctane-2,4,6-trione -[PKS-acp] + 3 CO2 + 3 coenzyme A
   catalysed by: RifA
3. a 8-(3-amino-5-hydroxyphenyl)-8-hydroxy-3,7-dimethyloctane-2,4,6-trione -[PKS-acp] => a 3-amino-8-[(2E)-2,4-dimethyl-5-oxohex-2-enoyl]-5,7-dihydroxy-6-methyl-1,4,5,6-tetrahydronaphthalene-1,4-dione -[PKS-acp]
4. H+ + a 3-amino-8-[(2E)-2,4-dimethyl-5-oxohex-2-enoyl]-5,7-dihydroxy-6-methyl-1,4,5,6-tetrahydronaphthalene-1,4-dione -[PKS-acp] + malonyl-CoA + 6 NADPH + 5 (S)-methylmalonyl-CoA => a 3-amino-5,7-dihydroxy-6-methyl-8-[(2E,13E,15E)-5,7,9,11-tetrahydroxy-2,4,6,8,10,12,16-heptamethyl-17-oxooctadeca-2,13,15-trienoyl]-1,4,5,6-tetrahydronaphthalene-1,4-dione-[PKS-acp] + 6 coenzyme A + 2 H2O + 6 CO2 + 6 NADP+
   catalysed by: rifamycin polyketide synthase (RifE, RifD, RifC, RifB, RifA)
5. a 3-amino-5,7-dihydroxy-6-methyl-8-[(2E,13E,15E)-5,7,9,11-tetrahydroxy-2,4,6,8,10,12,16-heptamethyl-17-oxooctadeca-2,13,15-trienoyl]-1,4,5,6-tetrahydronaphthalene-1,4-dione-[PKS-acp] => H+ + polyketide synthase + proansamycin X
   catalysed by: RifF
6. A + rifamycin W + H+ => rifamycin W hemiacetal + A(H2)
7. rifamycin W hemiacetal => 27-O-demethyl-25-O-deacetyl-rifamycin S
   catalysed by: rifamycin W hemiacetal monooxygenase
8. A(H2) + 27-O-demethyl-25-O-deacetyl-rifamycin S => A + 27-O-demethyl-25-O-deacetyl-rifamycin SV + H+
9. proansamycin X + A => A(H2) + 34α-deoxy-rifamycin W
10. 34α-deoxy-rifamycin W => rifamycin W
11. 27-O-demethyl-25-O-deacetyl-rifamycin SV + acetyl-CoA => coenzyme A + 27-O-demethyl-rifamycin SV
   catalysed by: 27-O-demethyl-25-O-desacetyl-rifamycin SV O-acetyltransferase
12. SAM + 27-O-demethyl-rifamycin SV => rifamycin SV + H+ + SAH
   catalysed by: 27-O-demethyl-rifamycin SV methyltransferase (inhibited by Co2+, Mg2+, Ni2+, Zn2+, Ca2+)
13. rifamycin SV => rifamycin B

Identifier: PWY-5984
